Caption: Schematic of the transcriptome and proteome revealed the regulation of ABA (A), SA (B), and JA (C) in the plant hormone signal transduction pathway at 1 dpi of Psa in ‘Jinkui’ leaves.
Paper: Transcriptomic and Proteomic Profiling Reveal the Key Role of AcMYB16 in the Response of Pseudomonas syringae pv. actinidiae in Kiwifruit. Xiaojie Wang, et al. Front Plant Sci. 2021;12:756330. PMC8632638, F3
Pathway figure: Transcriptomic and Proteomic Profiling Reveal the Key Role of AcMYB16 in the Response of Pseudomonas syringae pv. actinidiae in Kiwifruit
